Causal activity model. Organism: Danio rerio.

1. activity of loxhd1b [mutant phenotype: PMID 41071356]
   is causally upstream of or within taxis [mutant phenotype: PMID 41071356]

Gene products: loxhd1b

Model: Taxis enabled by loxhd1b Drer